EC 3.1.3.8: 3-phytase (BRENDA) (part 14 of 16)
Reaction: myo-inositol hexakisphosphate + H2O = 1D-myo-inositol 1,2,4,5,6-pentakisphosphate + phosphate

Pal Roy, M.; Datta, S.; Ghosh, S. A novel extracellular low-temperature active phytase from Bacillus aryabhattai RS1 with potential application in plant growth (2017), Biotechnol. Prog., 33, 633-641 .
Organisms: Priestia aryabhattai, Priestia aryabhattai RS1
Protein: isolated from chickpea (Cicer arietinum) rhizosphere [Priestia aryabhattai, Priestia aryabhattai RS1]
Natural substrates and products: myo-inositol hexakisphosphate + H2O -> 1D-myo-inositol pentakisphosphate + phosphate (phosphate cleavage position is not determined, cf. EC 3.1.3.8 and 3.1.3.26) [Priestia aryabhattai, Priestia aryabhattai RS1]
Substrates and products: no considerable activity with other phosphorylated substrates like ATP, ADP, dSPP, pNPP, glucose 6-phosphate, and fructose 6-phosphate [Priestia aryabhattai, Priestia aryabhattai RS1]; myo-inositol hexakisphosphate + H2O -> 1D-myo-inositol pentakisphosphate + phosphate (absolutely specific for the substrate, the phosphate cleavage position is not determined, cf. EC 3.1.3.8 and 3.1.3.26) [Priestia aryabhattai]
Metals and ions: Ca2+ (activates at 20 mM by 17%) [Priestia aryabhattai]; Mg2+ (activates at 20 mM by 32%) [Priestia aryabhattai]
Inhibitors (-): Co2+ [Priestia aryabhattai]; Cu2+ [Priestia aryabhattai]; EDTA [Priestia aryabhattai]; Fe2+ [Priestia aryabhattai]; Mn2+ [Priestia aryabhattai]; Zn2+ [Priestia aryabhattai]
Specific activity: 72.97 µmol/min/mg (purified enzyme, pH 6.5, 40°C) [Priestia aryabhattai]
Localisation: extracellular [Priestia aryabhattai]
Subunits: x * 40000, about, SDS-PAGE [Priestia aryabhattai]
pH optimum: 6.5 [Priestia aryabhattai]
pH range: 3.5-9.5 (activity range, profile overview) [Priestia aryabhattai]
Temperature optimum: 40 °C [Priestia aryabhattai]
Temperature range: 10-40 °C (the enzyme exhibits markedly higher activity at low temperature with retention of 65% and 43% of the optimum activity at reaction temperature 25°C and 10°C, respectively) [Priestia aryabhattai]
Thermal stability: 10-50 °C (purified enzyme, 30 min, pH 6.5, in presence of 20 mM Ca2+, completely stable, 40% activity is retained at 10°C. The enzyme is more thermostable in presence of CaCl2 and exhibits almost 100% residual activity at temperature range 20-50°C and 63% activity at 70°C after 30 min of preincubation, followed by sharp decline in thermostability) [Priestia aryabhattai]
Cloning: gene phyB, sequence comparisons and phylogenetic analysis [Priestia aryabhattai]
Purification: native extracellular enzyme 20.84fold from cell culture supernatant by ethanol precipitation, gel filtration, and anion exchange chromatography [Priestia aryabhattai]
Names used: cf. EC 3.1.3.26 [Priestia aryabhattai]; PhyB [Priestia aryabhattai]; phytase [Priestia aryabhattai]

Tang, Z.; Jin, W.; Sun, R.; Liao, Y.; Zhen, T.; Chen, H.; Wu, Q.; Gou, L.; Li, C. Improved thermostability and enzyme activity of a recombinant phyA mutant phytase from Aspergillus niger N25 by directed evolution and site-directed mutagenesis (2018), Enzyme Microb. Technol., 108, 74-81 .
Organisms: Aspergillus niger, Aspergillus niger N25
Protein: phyB (P34754) [Aspergillus niger, Aspergillus niger N25]
Natural substrates and products: myo-inositol hexakisphosphate + H2O -> 1D-myo-inositol 1,2,4,5,6-pentakisphosphate + phosphate [Aspergillus niger, Aspergillus niger N25]
KM: 0.01073 mM for myo-inositol hexakisphosphate (recombinant mutant Q368E/K432R, pH 5.5, 37°C) [Aspergillus niger]; 0.01547 mM for myo-inositol hexakisphosphate (recombinant mutant T195L/Q368E/F376Y, pH 5.5, 37°C) [Aspergillus niger]; 0.01794 mM for myo-inositol hexakisphosphate (recombinant mutant Q172R, pH 5.5, 37°C) [Aspergillus niger]; 0.01927 mM for myo-inositol hexakisphosphate (recombinant mutant Q172R/K432R/Q368E, pH 5.5, 37°C) [Aspergillus niger]; 0.02075 mM for myo-inositol hexakisphosphate (recombinant mutant Q172R/K432R/Q368E/F376Y, pH 5.5, 37°C) [Aspergillus niger]; 0.02189 mM for myo-inositol hexakisphosphate (recombinant mutant Q172R/K432R, pH 5.5, 37°C) [Aspergillus niger]; 0.02769 mM for myo-inositol hexakisphosphate (recombinant PP-NPep-6A mutant enzyme, pH 5.5, 37°C) [Aspergillus niger]; 0.03073 mM for myo-inositol hexakisphosphate (recombinant mutant Q172R/K432R/Q368E/F376Y/T195L, pH 5.5, 37°C) [Aspergillus niger]
kcat: 0.422 s-1 for myo-inositol hexakisphosphate (recombinant mutant Q368E/K432R, pH 5.5, 37°C) [Aspergillus niger]; 0.476 s-1 for myo-inositol hexakisphosphate (recombinant mutant Q172R/K432R/Q368E, pH 5.5, 37°C) [Aspergillus niger]; 0.496 s-1 for myo-inositol hexakisphosphate (recombinant mutant Q172R/K432R/Q368E/F376Y/T195L, pH 5.5, 37°C) [Aspergillus niger]; 0.548 s-1 for myo-inositol hexakisphosphate (recombinant mutant T195L/Q368E/F376Y, pH 5.5, 37°C) [Aspergillus niger]; 0.553 s-1 for myo-inositol hexakisphosphate (recombinant mutant Q172R/K432R, pH 5.5, 37°C) [Aspergillus niger]; 0.557 s-1 for myo-inositol hexakisphosphate (recombinant PP-NPep-6A mutant enzyme, pH 5.5, 37°C) [Aspergillus niger]; 0.576 s-1 for myo-inositol hexakisphosphate (recombinant mutant Q172R, pH 5.5, 37°C) [Aspergillus niger]; 0.71 s-1 for myo-inositol hexakisphosphate (recombinant mutant Q172R/K432R/Q368E/F376Y, pH 5.5, 37°C) [Aspergillus niger]
kcat/KM: 16.14 mM-1 s-1 for myo-inositol hexakisphosphate (recombinant mutant Q172R/K432R/Q368E/F376Y/T195L, pH 5.5, 37°C) [Aspergillus niger]; 20.08 mM-1 s-1 for myo-inositol hexakisphosphate (recombinant PP-NPep-6A mutant enzyme, pH 5.5, 37°C) [Aspergillus niger]; 24.7 mM-1 s-1 for myo-inositol hexakisphosphate (recombinant mutant Q172R/K432R/Q368E, pH 5.5, 37°C) [Aspergillus niger]; 25.26 mM-1 s-1 for myo-inositol hexakisphosphate (recombinant mutant Q172R/K432R, pH 5.5, 37°C) [Aspergillus niger]; 32.11 mM-1 s-1 for myo-inositol hexakisphosphate (recombinant mutant Q172R, pH 5.5, 37°C) [Aspergillus niger]; 34.22 mM-1 s-1 for myo-inositol hexakisphosphate (recombinant mutant Q172R/K432R/Q368E/F376Y, pH 5.5, 37°C) [Aspergillus niger]; 35.42 mM-1 s-1 for myo-inositol hexakisphosphate (recombinant mutant T195L/Q368E/F376Y, pH 5.5, 37°C) [Aspergillus niger]; 39.33 mM-1 s-1 for myo-inositol hexakisphosphate (recombinant mutant Q368E/K432R, pH 5.5, 37°C) [Aspergillus niger]
Specific activity: 286923 µmol/min/mg (recombinant mutant Q172R/K432R/Q368E/F376Y/T195L, pH 5.5, 37°C) [Aspergillus niger]; 303715 µmol/min/mg (recombinant PP-NPep-6A mutant enzyme, pH 5.5, 37°C) [Aspergillus niger]; 438366 µmol/min/mg (recombinant mutant Q172R/K432R, pH 5.5, 37°C) [Aspergillus niger]; 466688 µmol/min/mg (recombinant mutant Q172R, pH 5.5, 37°C) [Aspergillus niger]; 467242 µmol/min/mg (recombinant mutant Q172R/K432R/Q368E, pH 5.5, 37°C) [Aspergillus niger]; 478761 µmol/min/mg (recombinant mutant T195L/Q368E/F376Y, pH 5.5, 37°C) [Aspergillus niger]; 493308 µmol/min/mg (recombinant mutant Q172R/K432R/Q368E/F376Y, pH 5.5, 37°C) [Aspergillus niger]; 503217 µmol/min/mg (recombinant mutant Q368E/K432R, pH 5.5, 37°C) [Aspergillus niger]
Variants: F376Y (random mutagenesis, the mutant has an altered thermostability compared to wild-type) [Aspergillus niger]; K432R (random mutagenesis, the mutant has an altered thermostability compared to wild-type) [Aspergillus niger]; construction of three recombinant phyA mutant strains, i.e. PP-NPm-8, PP-NPep-6A and I44E/T252RPhyA, that show improved catalytic efficiency or thermostability compared to the wild-type strain. Variations of bond and electrostatic energy before and after substitution at Q172, T195, Q368, F376, and K432, half-life of thermal inactivation and kinetic parameters of PP-NPep-6A phytase and its mutants, predictions of residue interactions, overview [Aspergillus niger]; Q172R (random mutagenesis, the mutant has an altered thermostability compared to wild-type) [Aspergillus niger]; Q172R/K432R (site-directed mutagenesis, the mutant has an altered thermostability compared to wild-type) [Aspergillus niger]; Q368E (random mutagenesis, the mutant has an altered thermostability compared to wild-type) [Aspergillus niger]; Q368E/K432R (site-directed mutagenesis, the mutant has an altered thermostability compared to wild-type) [Aspergillus niger]; T195L (random mutagenesis, the mutant has an altered thermostability compared to wild-type) [Aspergillus niger]; T195L/Q368E/F376Y (site-directed mutagenesis, the mutant has an altered thermostability compared to wild-type) [Aspergillus niger]
pH optimum: 5.5 [Aspergillus niger]
pH range: 2-7.5 (activity range, profile overview) [Aspergillus niger]
Temperature optimum: 60 °C [Aspergillus niger]
Temperature range: 20-80 °C (activity range, profile overview) [Aspergillus niger]
Names used: 3-phytase B [Aspergillus niger]; Aspergillus niger N25 phytase [Aspergillus niger]; PhyB [Aspergillus niger]

Jang, W.J.; Lee, J.M.; Park, H.D.; Choi, Y.B.; Kong, I.S. N-terminal domain of the beta-propeller phytase of Pseudomonas sp. FB15 plays a role for retention of low-temperature activity and catalytic efficiency (2018), Enzyme Microb. Technol., 117, 84-90 .
Organisms: Pseudomonas sp., Pseudomonas sp. FB15
Protein: A0A1S6WME7 (isolated from foreshore soil on the coast of Busan, Korea) [Pseudomonas sp., Pseudomonas sp. FB15]
Natural substrates and products: myo-inositol hexakisphosphate + H2O -> 1D-myo-inositol 1,2,4,5,6-pentakisphosphate + phosphate [Pseudomonas sp., Pseudomonas sp. FB15]
Substrates and products: the C-terminal domain is catalytically active, while the N-terminal domain exhibits no measurable myo-inositol hexakisphosphate phosphohydrolase activity [Pseudomonas sp., Pseudomonas sp. FB15]
Metals and ions: CaCl2 (CaCl2 is required for activity, and the optimal concentration of CaCl2 for the full-length enzyme is 4 mM, the isolated C-terminal domain is most active at 3 mM) [Pseudomonas sp.]
KM: kinetics and thermodynamics of recombinant full-length enzyme and C-terminal domain, overview [Pseudomonas sp.]; 0.856 mM for myo-inositol hexakisphosphate (pH 6.0, 40°C, recombinant His-tagged C-terminal domain) [Pseudomonas sp.]; 0.858 mM for myo-inositol hexakisphosphate (pH 6.0, 40°C, recombinant His-tagged full-length enzyme) [Pseudomonas sp.]
kcat: 1.67 s-1 for myo-inositol hexakisphosphate (pH 6.0, 40°C, recombinant His-tagged C-terminal domain) [Pseudomonas sp.]; 20.39 s-1 for myo-inositol hexakisphosphate (pH 6.0, 40°C, recombinant His-tagged full-length enzyme) [Pseudomonas sp.]
kcat/KM: 1.95 mM-1 s-1 for myo-inositol hexakisphosphate (pH 6.0, 40°C, recombinant His-tagged C-terminal domain) [Pseudomonas sp.]; 23.76 mM-1 s-1 for myo-inositol hexakisphosphate (pH 6.0, 40°C, recombinant His-tagged full-length enzyme) [Pseudomonas sp.]
Function: malfunction (activity and catalytic efficiency at low temperature are reduced in a recombinant protein from which the N-terminal domain is removed) [Pseudomonas sp.]; the N-terminal domain is required for the low temperature activity and high catalytic efficiency of PSphy [Pseudomonas sp.]
pH optimum: 6 [Pseudomonas sp.]
Temperature optimum: 40 °C [Pseudomonas sp.]
pH stability: 4-10 (purified recombinant enzyme, over 60% activity remaining within this range) [Pseudomonas sp.]; 8 (purified recombinant enzyme, completely stable at) [Pseudomonas sp.]
Thermal stability: 25-40 °C (purified recombinant enzyme, over 80% activity remaining within this range, thermal stability of recobinant enzyme PSphy decreases sharply above 40°C in the presence of CaCl2, whereas it remains stable up to 60°C in its absence) [Pseudomonas sp.]
Cloning: DNA and amino acid sequence determination and analysis, sequence comparisons and phylogenetic tree, recombinant expression of the His-tagged full-length enzyme and its N- and C-terminal domains in Escherichia coli strain BL21(DE3), subcloning in Escherichia coli strain DH5alpha [Pseudomonas sp.]
Purification: recombinant His-tagged full-length enzyme and its N- and C-terminal domains from Escherichia coli strain BL21(DE3) by nickel affinity chromatography [Pseudomonas sp.]
Names used: beta-propeller phytase [Pseudomonas sp.]; myo-inositol hexakisphosphate phosphohydrolase [Pseudomonas sp.]; phytase [Pseudomonas sp.]; PSphy [Pseudomonas sp.]

Sapna, C.M.; Singh, B. Purification and characterization of a protease-resistant phytase of Aspergillus oryzae SBS50 whose properties make it exceptionally useful as a feed supplement (2017), Int. J. Biol. Macromol., 103, 458-466 .
Organisms: Aspergillus oryzae, Aspergillus oryzae SBS50
Protein: Q1KNE3 (isolated from a soil sample collected from Rohtak, Haryana (India)) [Aspergillus oryzae, Aspergillus oryzae SBS50]
Natural substrates and products: myo-inositol hexakisphosphate + H2O -> 1D-myo-inositol 1,2,4,5,6-pentakisphosphate + phosphate [Aspergillus oryzae, Aspergillus oryzae SBS50]
Substrates and products: the enzyme shows a broad substrate specificity with highest activity for calcium phytate, the enzyme is also active with ADP, ATP, glycerol beta-phosphate, glucose 6-phosphate, and 4-nitrophenyl phosphate. Among all the feed samples, mustard oil cake is dephytinized more efficiently than otherfeed samples, e.g. cotton oil cake [Aspergillus oryzae, Aspergillus oryzae SBS50]; myo-inositol hexakisphosphate + H2O -> 1D-myo-inositol 1,2,4,5,6-pentakisphosphate + phosphate (best substrate is calcium phytate, sodium phytate results in 60% activity compared to calcium phytate) [Aspergillus oryzae, Aspergillus oryzae SBS50]
Metals and ions: acetone (activates by 35% at 5% v/v) [Aspergillus oryzae]; butanol (activates by 39% at 5% v/v) [Aspergillus oryzae]; Ca2+ (activates) [Aspergillus oryzae]; Co2+ (activates) [Aspergillus oryzae]; ethanol (activates by 54% at 5% v/v) [Aspergillus oryzae]; methanol (activates by 54% at 5% v/v) [Aspergillus oryzae]; Mg2+ (activates) [Aspergillus oryzae]; Mn2+ (activates 40% at 1 mM and inhibits 65% at 5 mM) [Aspergillus oryzae]; NaCl (activates at 1 mM by 58%, inhibits at 5 mM by 18%) [Aspergillus oryzae]; Triton X-100 (activates at 0.5%) [Aspergillus oryzae]; Tween 60 (activates at 0.1-0.5%) [Aspergillus oryzae]; Tween 80 (activates at 0.1-0.5%) [Aspergillus oryzae]
Inhibitors (-): 2,3-Butanedione (inhibits 28% at 1 mM and 52% at 5 mM) [Aspergillus oryzae]; 2-mercaptoethanol (inhibits 20% at 1 mM and 60% at 5 mM) [Aspergillus oryzae]; ethylmaleimide (inhibits about 10% at 1-5 mM) [Aspergillus oryzae]; Fe2+ (inhibits 97% at 1 mM and 99% at 5 mM) [Aspergillus oryzae]; Fe3+ (inhibits 30% at 1 mM and 83% at 5 mM) [Aspergillus oryzae]; iodoacetamide (inhibits 32% at 1 mM and 36% at 5 mM) [Aspergillus oryzae]; isoamyl alcohol (inhibits 31% at 2% v/v and 38% at 5% v/v) [Aspergillus oryzae]; KI (inhibits 31% at 1 M and 44% at 2 M) [Aspergillus oryzae]; Mn2+ (activates 40% at 1 mM and inhibits 65% at 5 mM) [Aspergillus oryzae]; the phytase of Aspergillus oryzae shows protease resistance. Poor effect by urea at 1-2 M and by EDTA at 1-5 mM [Aspergillus oryzae]; SDS (inhibits 42% at 0.5%) [Aspergillus oryzae]; Sodium molybdate (inhibits 54% at 1 mM and 80% at 5 mM) [Aspergillus oryzae]
Specific activity: 60.63 µmol/min/mg (purified enzyme, pH 5.0, 50°C, substrate calcium phytate) [Aspergillus oryzae]
Localisation: extracellular [Aspergillus oryzae]
Subunits: dimer (2 * 80000, native PAGE) [Aspergillus oryzae]; monomer (1 * 80000, SDS-PAGE) [Aspergillus oryzae]
Molecular weight: 65500 Da (gel filtration) [Aspergillus oryzae]
pH optimum: 5 [Aspergillus oryzae]
pH range: 3-8 (activity range, profile overview) [Aspergillus oryzae]
Temperature optimum: 50 °C [Aspergillus oryzae]
Temperature range: 30-70 °C (activity range, profile overview) [Aspergillus oryzae]
pH stability: 3-5 (purified extracellular enzyme, 120 min, 50°C, loss of 20% activity) [Aspergillus oryzae]; 7 (purified extracellular enzyme, 120 min, 50°C, loss of 60% activity) [Aspergillus oryzae]
Thermal stability: 50 °C (purified extracellular enzyme, half-life is 300 min) [Aspergillus oryzae]; 80 °C (purified extracellular enzyme, about 35 min, inactivation) [Aspergillus oryzae]
Stability: substrate calcium phytate stablizes the enzyme, while sucrose, glycerol, and starch do not [Aspergillus oryzae]
Storage: 4°C, pH 5.0, the purified enzyme retains 80% after 6 months [Aspergillus oryzae]
Purification: native extracellular enzyme 10.68fold by ammonium sulfate fractionation, cation exchange chromatography, and gel filtration to homogeneity [Aspergillus oryzae]
Application: agriculture (the phytase has the potential to be useful as an animal feed supplement. Among all the feed samples, mustard oil cake is dephytinized more efficiently than other feed samples) [Aspergillus oryzae]
Names used: PhyA [Aspergillus oryzae]

Singh, B.; Sharma, K.; Kumari, A.; Kumar, A.; Gakhar, S. Molecular modeling and docking of recombinant HAP-phytase of a thermophilic mould Sporotrichum thermophile reveals insights into molecular catalysis and biochemical properties (2018), Int. J. Biol. Macromol., 115, 501-508 .
Organisms: Thermothelomyces heterothallicus
Protein: i.e. Myceliophthora thermophila or Sporotrichum thermophile strain BJTLR50
Natural substrates and products: myo-inositol hexakisphosphate + H2O -> 1D-myo-inositol 1,2,4,5,6-pentakisphosphate + phosphate
Substrates and products: the recombinant enzyme displayed broad substrate specificity. Molecular modeling and docking of phytase with various substrates show differential binding patterns, overview. Strong binding affinity with ATP and phytic acid, while the lowest with AMP and phosphoenol pyruvate. The enzyme is also active with ATP and 4-nitrophenyl phosphate; myo-inositol hexakisphosphate + H2O -> 1D-myo-inositol 1,2,4,5,6-pentakisphosphate + phosphate (substrates are sodium phytate, potassium phytate, and calcium phytate. Highest activity with calcium phytate)
Metals and ions: the enzyme shows no requirement for metal ions
Inhibitors (-): 2,3-Butanedione (strong inhibition, interacts with arginine residues); meta-vanadate; inhibitor docking study, overview. The enzyme is protease resistant; myo-inositol hexasulfate (a potent competitive inhibitor for phytase); Phenylglyoxal (interacts with arginine residues. Phenylglyoxal does not show any inhibition under acidic pH 5.0); phosphate; tartaric acid
KM: 0.159 mM for myo-inositol hexakisphosphate (substrate sodium phytate, pH 5.0, 60°C, recombinant enzyme); 0.208 mM for myo-inositol hexakisphosphate (substrate potassium phytate, pH 5.0, 60°C, recombinant enzyme); 0.667 mM for myo-inositol hexakisphosphate (substrate calcium phytate, pH 5.0, 60°C, recombinant enzyme)
Function: structure of the active site pocket of phytase protein, homology modeling of HAP-phytase, overview
Subunits: x * 70000, recombinant enzyme, SDS-PAGE
pH optimum: 5
Temperature optimum: 60 °C
Cloning: recombinant overexpression in Pichia pastoris strain X-33 using inducible promoter AOX1, the enzyme is secreted
Purification: recombinant extracellular phytase from Pichia pastoris strain X-33 culture medium by lyophilization, dialysis, and anion exchange chromatography
Names used: HAP-phytase

Boukhris, I.; Farhat-Khemakhem, A.; Blibech, M.; Bouchaala, K.; Chouayekh, H. Characterization of an extremely salt-tolerant and thermostable phytase from Bacillus amyloliquefaciens US573 (2015), Int. J. Biol. Macromol., 80, 581-587 .
Organisms: Bacillus amyloliquefaciens, Bacillus amyloliquefaciens US573
Protein: A0A0G4QKE4 (isolated from geother-mal soil located in Southern Tunisia) [Bacillus amyloliquefaciens, Bacillus amyloliquefaciens US573]
Natural substrates and products: myo-inositol hexakisphosphate + H2O -> 1D-myo-inositol 1,2,4,5,6-pentakisphosphate + phosphate [Bacillus amyloliquefaciens, Bacillus amyloliquefaciens US573]
Substrates and products: the enzyme is also able to dephosphorylate ATP and ADP with 95 and 29% of the activity compared to phytic acid, respectively [Bacillus amyloliquefaciens, Bacillus amyloliquefaciens US573]; myo-inositol hexakisphosphate + H2O -> 1D-myo-inositol 1,2,4,5,6-pentakisphosphate + phosphate (phytic acid) [Bacillus amyloliquefaciens, Bacillus amyloliquefaciens US573]
Metals and ions: Ca2+ (dependent on, best at 1 mM) [Bacillus amyloliquefaciens]
Inhibitors (-): LiCl (enzyme PHY US573 is extremely salt-tolerant preserving 80% and 95% of activity in the presence of 20 g/l of NaCl and LiCl, respectively) [Bacillus amyloliquefaciens]; the enzyme is resistant to bovine bile extract [Bacillus amyloliquefaciens]; NaCl (enzyme PHY US573 is extremely salt-tolerant preserving 80% and 95% of activity in the presence of 20 g/l of NaCl and LiCl, respectively) [Bacillus amyloliquefaciens]
KM: 1.125 mM for myo-inositol hexakisphosphate (pH 7.5, 70°C) [Bacillus amyloliquefaciens]
Specific activity: 27 µmol/min/mg (native extracellular enzyme, pH 7.5, 70°C) [Bacillus amyloliquefaciens]
Localisation: extracellular (the enzyme is secreted) [Bacillus amyloliquefaciens]
pH optimum: 7.5 [Bacillus amyloliquefaciens]
pH range: 4.5-8.5 (activity range, profile overview) [Bacillus amyloliquefaciens]
Temperature optimum: 70 °C [Bacillus amyloliquefaciens]
Temperature range: 35-85 °C (activity range, profile overview) [Bacillus amyloliquefaciens]
pH stability: 3-9 (purified enzyme, 37°C, shows good stability) [Bacillus amyloliquefaciens]
Thermal stability: 90-100 °C (50% and 62% activity remaining after 10 min at 100°C and 90°C, respectively) [Bacillus amyloliquefaciens]
Cloning: gene phy, DNA and amino acid sequence determination, analysis, and comparisons, cloning and expression in Escherichia coli strain DH5alpha [Bacillus amyloliquefaciens]
Purification: native extracellular enzyme 6fold from cell culture medium of strain US573 by heat treatment and ammonium sulfate fractionation [Bacillus amyloliquefaciens]
Names used: PHY US573 [Bacillus amyloliquefaciens]

Maurya, A.K.; Parashar, D.; Satyanarayana, T. Bioprocess for the production of recombinant HAP phytase of the thermophilic mold Sporotrichum thermophile and its structural and biochemical characteristics (2017), Int. J. Biol. Macromol., 94, 36-44 .
Organisms: Thermothelomyces heterothallicus
Protein: V5M269 (i.e. Sporotrichum thermophile or Myceliophthora thermophila)
Natural substrates and products: myo-inositol hexakisphosphate + H2O -> 1D-myo-inositol 1,2,4,5,6-pentakisphosphate + phosphate
Inhibitors (-): the enzyme rStPhy shows very low sensitivity to pepsin
Specific activity: 1190 µmol/min/mg (purified recombinant enzyme, pH 5.0, 60°C)
Function: evolution (enzyme rStPhy belongs to the histidine acid phosphatase (HAP) phytases family); the catalytically important amino acids Arg74, His75, Arg78, His368, and Asp369 are identified by docking and site-directed mutagenesis, molecular surface analysis, and three-dimensional modeling
Localisation: extracellular (the enzyme is secreted)
Post-translational modification: glycoprotein (in silico analysis reveals 4 potential N-glycosylation sites, Asp165,Asp200, Asp275 and Asp346, and 3 potential O-glycosylation sites, Thr185, Thr274, and Thr321, in the enzyme)
Variants: D344A (site-directed mutagenesis); H71A (site-directed mutagenesis); R70A (site-directed mutagenesis); R74A (site-directed mutagenesis)
Subunits: the recombinant enzyme StPhy is composed of 26.65% alpha-helices, 5.26% beta-sheets and 68.09% random coils at pH 5.0 and 60°C. The three-dimensional structure of rStPhy displays characteristic signature sequences, RHGXRXP and HD, of HAP phytases, three-dimensional modeling, overview. Tryptophan residues surrounded by negative charges play a key role in maintaining structural integrity of rStPhy
pH optimum: 5 (assay at)
pH range: 4-7 (over 50% of maximal activity within this range)
Temperature optimum: 60 °C (assay at)
Thermal stability: 73 °C (melting temperature)
Stability: tryptophan residues surrounded by negative charges play a key role in maintaining structural integrity of rStPhy
Cloning: gene phyA, real-time PCR expression analysis, constitutive secretary expression of codon-optimized rStPhy under glyceraldehyde phosphate dehydrogenase (GAP) promoter in Pichia pastoris strain X-33
Names used: HAP phytase; histidine acid phosphatase phytase; PhyA; StPhy

Garcia-Mantrana, I.; Yebra, M.J.; Haros, M.; Monedero, V. Expression of bifidobacterial phytases in Lactobacillus casei and their application in a food model of whole-grain sourdough bread (2016), Int. J. Food Microbiol., 216, 18-24 .
Organisms: Bifidobacterium longum subsp. infantis, Bifidobacterium longum subsp. infantis ATCC 15697, Bifidobacterium longum subsp. infantis DSM 20088, Bifidobacterium longum subsp. infantis JCM 1222, Bifidobacterium longum subsp. infantis NCTC 11817, Bifidobacterium longum subsp. infantis S12, Bifidobacterium pseudocatenulatum, Bifidobacterium pseudocatenulatum ATCC 27919
Protein: Blon_0263 (B7GTV0) [Bifidobacterium longum subsp. infantis, Bifidobacterium longum subsp. infantis ATCC 15697, Bifidobacterium longum subsp. infantis DSM 20088, Bifidobacterium longum subsp. infantis JCM 1222, Bifidobacterium longum subsp. infantis NCTC 11817, Bifidobacterium longum subsp. infantis S12]; C0BTR1 [Bifidobacterium pseudocatenulatum, Bifidobacterium pseudocatenulatum ATCC 27919]
Natural substrates and products: effect of sourdough on the myo-inositol phosphates levels, overview [Bifidobacterium pseudocatenulatum, Bifidobacterium longum subsp. infantis, Bifidobacterium longum subsp. infantis S12, Bifidobacterium longum subsp. infantis JCM 1222, Bifidobacterium longum subsp. infantis NCTC 11817, Bifidobacterium longum subsp. infantis DSM 20088, Bifidobacterium longum subsp. infantis ATCC 15697, Bifidobacterium pseudocatenulatum ATCC 27919]; myo-inositol hexakisphosphate + H2O -> 1D-myo-inositol pentakisphosphate + phosphate (phosphate cleavage position is not determined, cf. EC 3.1.3.8 and 3.1.3.26) [Bifidobacterium pseudocatenulatum, Bifidobacterium longum subsp. infantis]
Substrates and products: ammonium vanadate and ammonium molybdate staining method for activity determination. The recombinant enzyme produces myo-inositol pentakisphosphate, myo-inositol tetrakisphosphate, and myo-inositol triphosphate from myo-inositol hexakisphosphate, respectively [Bifidobacterium pseudocatenulatum, Bifidobacterium longum subsp. infantis, Bifidobacterium longum subsp. infantis S12, Bifidobacterium longum subsp. infantis JCM 1222, Bifidobacterium longum subsp. infantis NCTC 11817, Bifidobacterium longum subsp. infantis DSM 20088, Bifidobacterium longum subsp. infantis ATCC 15697, Bifidobacterium pseudocatenulatum ATCC 27919]
Localisation: membrane (integral membrane protein) [Bifidobacterium pseudocatenulatum, Bifidobacterium longum subsp. infantis]
Subunits: x * 68000, recombinant enzyme, SDS-PAGE [Bifidobacterium pseudocatenulatum]
pH optimum: 5.5 (assay at) [Bifidobacterium pseudocatenulatum, Bifidobacterium longum subsp. infantis]
Temperature optimum: 50 °C (assay at) [Bifidobacterium pseudocatenulatum, Bifidobacterium longum subsp. infantis]
Cloning: gene Blon_0263, recombinant expression in Lactobacillus casei strain BL23 under the control of a nisin-inducible promoter, subcloning in Lactobacillus lactis strain MG1363, but the Bifidobacterium longum enzyme is not expressed or it is expressed at a low level [Bifidobacterium longum subsp. infantis]; gene phy, functional recombinant expression in Lactobacillus casei strain BL23 under the control of a nisin-inducible promoter, subcloning in Lactobacillus lactis strain MG1363, the Bifidobacterium pseudocatenulatum is efficiently expressed [Bifidobacterium pseudocatenulatum]
Application: food industry (the constructed engineered Lactobacillus casei strain is applied as starter in a bread making process using whole-grain flour. Lactobacillus casei develops in sourdoughs by fermenting the existing carbohydrates giving place to an acidification. In this food model system the contribution of Lactobacillus casei strains expressing phytases to phytate hydrolysis is low, and the phytate degradation is mainly produced by activation of the cereal endogenous phytase as a consequence of the drop in pH. Capacity of lactobacilli to be modified in order to produce enzymes with relevance in food technology processes) [Bifidobacterium pseudocatenulatum, Bifidobacterium longum subsp. infantis]
Names used: BIFPSEUDO_03792 [Bifidobacterium pseudocatenulatum]; Blon_0263 [Bifidobacterium longum subsp. infantis]; cf. EC 3.1.3.26 [Bifidobacterium pseudocatenulatum, Bifidobacterium longum subsp. infantis]; phytase [Bifidobacterium pseudocatenulatum, Bifidobacterium longum subsp. infantis]

Cizeikiene, D.; Juodeikiene, G.; Bartkiene, E.; Damasius, J.; Paskevicius, A. Phytase activity of lactic acid bacteria and their impact on the solubility of minerals from wholemeal wheat bread (2015), Int. J. Food Sci. Nutr., 66, 736-742 .
Organisms: Pediococcus pentosaceus
Protein: strains KTU05-8 and KTU05-9, isolated from spontaneous Lithuanian rye sourdoughs
Natural substrates and products: determination of phytase activity of bacteriocins producing lactic acid bacteria previously isolated from spontaneous rye sourdough. The results show that the highest extracellular phytase activity produces Pediococcus pentosaceus KTU05-8 and KTU05-9 strains, as compared to Lactobacillus sakei strain KTU05-6, Pediococcus acidilactici strain KTU05-7, and Pediococcus pentosaceus KTU05-10, with a volumetric phytase activity of 32 and 54 U/ml, respectively, under conditions similar to leavening of bread dough (pH 5.5 and 30°C). In vitro studies in simulated gastrointestinal tract media pH provide that bioproducts prepared with Pediococcus pentosaceus strains used in wholemeal wheat bread preparation increase solubility of iron, zinc, manganese, calcium, and phosphorus average 30%
Substrates and products: myo-inositol hexakisphosphate + H2O -> 1D-myo-inositol pentakisphosphate + phosphate (phosphate cleavage position is not determined, cf. EC 3.1.3.8 and 3.1.3.26)
Localisation: extracellular
pH optimum: 5.5 (assay at)
Temperature optimum: 30 °C (assay at)
Application: food industry (Pediococcus pentosaceus strains KTU05-9 and KTU05-8 are recommended to use as a starter for sourdough preparation for increasing of mineral bioavailability from wholemeal wheat bread)
Names used: cf. EC 3.1.3.26

Rocky-Salimi, K.; Hashemi, M.; Safari, M.; Mousivand, M. A novel phytase characterized by thermostability and high pH tolerance from rice phyllosphere isolated Bacillus subtilis B.S.46 (2016), J. Adv. Res., 7, 381-390 .
Organisms: Bacillus subtilis, Bacillus subtilis B.S.46
Protein: isolated from Oryza sativa phyllosphere [Bacillus subtilis, Bacillus subtilis B.S.46]
Natural substrates and products: myo-inositol hexakisphosphate + H2O -> 1D-myo-inositol 1,2,4,5,6-pentakisphosphate + phosphate [Bacillus subtilis, Bacillus subtilis B.S.46]
Substrates and products: myo-inositol hexakisphosphate + H2O -> 1D-myo-inositol 1,2,4,5,6-pentakisphosphate + phosphate (highest activity at 2.05 mM substrate) [Bacillus subtilis, Bacillus subtilis B.S.46]
Metals and ions: Ca2+ (47% activation at 1 mM, 54% inhibition at 5 mM, 90% at 10 mM) [Bacillus subtilis]; Li+ (activates at 1-10 mM, 20% at 2 mM) [Bacillus subtilis]; poor inhibition by Na+ at 1-10 mM [Bacillus subtilis]
Inhibitors (-): Ca2+ (47% activation at 1 mM, 54% inhibition at 5 mM, 90% at 10 mM) [Bacillus subtilis]; Cu2+ (8% inhibition at 1 mM, 92% inhibition at 5 mM; complete inhibition) [Bacillus subtilis]; Fe2+ (30% inhibition at 1 mM, complete inhibition at 2 mM; complete inhibition) [Bacillus subtilis]; Hg2+ (complete inhibition; complete inhibition at 1-10 mM) [Bacillus subtilis]; K+ (about 10% inhibition at 2-10 mM) [Bacillus subtilis]; Mg2+ (6% inhibition at 1 mM, 90% inhibition at 5 mM; complete inhibition) [Bacillus subtilis]; Mn2+ (92% inhibition at 1 mM, complete inhibition at 5 mM; complete inhibition) [Bacillus subtilis]; Zn2+ (63% inhibition at 1 mM, 88% inhibition at 5 mM; complete inhibition) [Bacillus subtilis]
Specific activity: 5.45 µmol/min/mg (partially purified enzyme, pH 7.0-7.5, 50-55°C) [Bacillus subtilis]
Localisation: extracellular [Bacillus subtilis]
pH optimum: 7.3 [Bacillus subtilis]
pH range: 6.3-8 (60-73% of maximal activity within this range) [Bacillus subtilis]
Temperature optimum: 56.5 °C [Bacillus subtilis]
Temperature range: 47-68 °C (60-73% of maximal activity within this range) [Bacillus subtilis]
pH stability: 3-5 (partially purified enzyme, 30 min, complete inactivation) [Bacillus subtilis]; 6-7 (partially purified enzyme, 30 min, completely stable at, 85% activity remains after 24 h) [Bacillus subtilis]; 8-10 (partially purified enzyme, 30 min, 1.16fold activation, completely stable for 24 h) [Bacillus subtilis]
Thermal stability: 60 °C (partially purified enzyme, retains 83% and 60% of its initial activity after 90 and 120 min, respectively) [Bacillus subtilis]
Purification: native enzyme partially by ammonium sulfate fractionation and dialysis [Bacillus subtilis]
Application: the enzyme is useful as animal feed additive, in dephytinization of food ingredients, and bioremediation of phosphorous pollution in the environment [Bacillus subtilis]
Names used: myo-inositol 1,2,3,4,5,6-hexakisphosphate phosphohydrolase [Bacillus subtilis]; phytase [Bacillus subtilis]